# Antrafenine Action Pathway (SMP0000693, PW000670)

Organism: Homo sapiens
Category: Metabolite Pathway / Drug Action

## Summary
Antrafenine (also named Stakane) acts as an anti-inflammatory and analgesic drug. It is not widely used as it has largely been replaced by newer drugs. Antrafenine can block prostaglandin synthesis by the action of inhibition of prostaglandin G/H synthase 1 and 2. Prostaglandin G/H synthase 1 and 2 catalyze the arachidonic acid to prostaglandin G2, and also catalyze prostaglandin G2 to prostaglandin H2 in the metabolism pathway. Decreased prostaglandin synthesis in many animal model's cell is caused by presence of antrafenine.

## Proteins
Cytochrome P450 4A11 (CYP4A11, Q02928); Aldo-keto reductase family 1 member C3 (AKR1C3, P42330); Leukotriene C4 synthase (LTC4S, Q16873); Glutathione peroxidase 1 (GPX1, P07203); Cytochrome P450 2U1 (CYP2U1, Q7Z449); Cytochrome P450 2E1 (CYP2E1, P05181); Cytochrome P450 2B6 (CYP2B6, P20813); Cytochrome P450 4F8 (CYP4F8, P98187); Cytochrome P450 2J2 (CYP2J2, P51589); Cytochrome P450 2C8 (CYP2C8, P10632); Prostaglandin-H2 D-isomerase (PTGDS, P41222); Thromboxane-A synthase (TBXAS1, P24557); Prostaglandin E synthase (PTGES, O14684); Carbonyl reductase [NADPH] 1 (CBR1, P16152); Cytosolic phospholipase A2 beta (PLA2G4B, P0C869); Prostacyclin synthase (PTGIS, Q16647); Bifunctional epoxide hydrolase 2 (EPHX2, P34913); Gamma-glutamyltranspeptidase 1 (GGT1, P19440); Leukotriene-B(4) omega-hydroxylase 2 (CYP4F3, Q08477); Leukotriene-B(4) omega-hydroxylase 1 (CYP4F2, P78329); Leukotriene A-4 hydrolase (LTA4H, P09960); Prostamide/prostaglandin F synthase (PRXL2B, Q8TBF2); Arachidonate 15-lipoxygenase (ALOX15, P16050); Arachidonate 12-lipoxygenase, 12S-type (ALOX12, P18054); Arachidonate 15-lipoxygenase B (ALOX15B, O15296); Prostaglandin G/H synthase 1 (PTGS1, P23219); Prostaglandin G/H synthase 2 (PTGS2, P35354); Arachidonate 5-lipoxygenase (ALOX5, P09917); Arachidonate 12-lipoxygenase, 12R-type (ALOX12B, O75342)

## Metabolites
11,12,15-THETA; 11,12-DiHETrE; 11,12-Epoxyeicosatrienoic acid; 11,14,15-THETA; 11-Dehydro-thromboxane B2; 11-Epi-PGF2a; 11H-14,15-EETA; 12(R)-HETE; 12(R)-HPETE; 12(S)-HETE; 12(S)-HPETE; 12-KETE; 12-Keto-leukotriene B4; 14,15-DiHETrE; 14,15-Epoxy-5,8,11-eicosatrienoic acid; 15(S)-HETE; 15(S)-HPETE; 15-Deoxy-d-12,14-PGJ2; 15H-11,12-EETA; 16(R)-HETE; 19(S)-HETE; 2,3-Dinor-8iso prostaglandin F1α; 2,3-Dinor-8iso prostaglandin F2α; 20-Carboxy-leukotriene B4; 20-Hydroxy-leukotriene B4; 20-Hydroxyeicosatetraenoic acid; 5,6-DHET; 5,6-Epoxy-8,11,14-eicosatrienoic acid; 5,6-Epoxytetraene; 5-HETE; 5-HPETE; 5-KETE; 6-Keto-prostaglandin F1a; 6-Ketoprostaglandin E1; 8(S)-HPETE; 8,9-DiHETrE; 8,9-Epoxyeicosatrienoic acid; 8-HETE; 8-Isoprostane; Antrafenine; Arachidonic acid; Glutathione; L-Glutamic acid; Leukotriene A4; Leukotriene B4; Leukotriene C4; Leukotriene D4; LysoPC(14:0/0:0); NADP; NADPH; Oxidized glutathione; Oxygen; PC(14:0/20:4(5Z,8Z,11Z,14Z)); Prostaglandin A2; Prostaglandin B2; Prostaglandin D2; Prostaglandin E2; Prostaglandin F2a; Prostaglandin G2; Prostaglandin H2; Prostaglandin I2; Prostaglandin J2; Prostaglandin-c2; Thromboxane A2; Thromboxane B2; Water; δ-12-Prostaglandin J2

## Steps
1. PC(14:0/20:4(5Z,8Z,11Z,14Z)) + Water <=> LysoPC(14:0/0:0) + Arachidonic acid; catalysed by Cytosolic phospholipase A2 beta (PLA2G4B); EC 3.1.1.4; in Cytoplasm
2. Arachidonic acid + Oxygen + NADPH => Water + NADP + 20-Hydroxyeicosatetraenoic acid; catalysed by Leukotriene-B(4) omega-hydroxylase 2 (CYP4F3); in Endoplasmic Reticulum
3. Oxygen + Arachidonic acid => 12(S)-HPETE; catalysed by Arachidonate 12-lipoxygenase, 12S-type (ALOX12); in Cytoplasm
4. 12(S)-HPETE => 12(S)-HETE; spontaneous; in Endoplasmic Reticulum
5. 12(S)-HPETE => 12-KETE; spontaneous; in Endoplasmic Reticulum
6. Oxygen + Arachidonic acid => 15(S)-HPETE; catalysed by Arachidonate 15-lipoxygenase (ALOX15); in Cytoplasm
7. 15(S)-HPETE => 5,6-Epoxytetraene; spontaneous; in Endoplasmic Reticulum
8. 5,6-Epoxytetraene => Leukotriene A4; spontaneous; in Endoplasmic Reticulum
9. Water + Leukotriene A4 => Leukotriene B4; catalysed by Leukotriene A-4 hydrolase (LTA4H); EC 3.3.2.6; in Cytoplasm
10. Oxygen + NADPH + Leukotriene B4 => Water + 20-Hydroxy-leukotriene B4 + NADP; catalysed by Leukotriene-B(4) omega-hydroxylase 1 (CYP4F2); in Endoplasmic Reticulum Membrane
11. 20-Hydroxy-leukotriene B4 => 20-Carboxy-leukotriene B4; spontaneous; in Endoplasmic Reticulum
12. Leukotriene B4 => 12-Keto-leukotriene B4; spontaneous; in Endoplasmic Reticulum Membrane
13. Leukotriene A4 + Glutathione => Leukotriene C4; catalysed by Leukotriene C4 synthase (LTC4S); EC 4.4.1.20; in Endoplasmic Reticulum Membrane
14. Water + Leukotriene C4 => Leukotriene D4 + L-Glutamic acid; catalysed by Gamma-glutamyltranspeptidase 1 (GGT1); in Cytoplasm
15. 15(S)-HPETE + 2 Glutathione => Water + Oxidized glutathione + 15(S)-HETE; catalysed by Glutathione peroxidase 1 (GPX1); EC 1.11.1.9; in Cytoplasm
16. 15(S)-HPETE + Oxygen => Water + 15H-11,12-EETA; catalysed by Cytochrome P450 2C8 (CYP2C8); EC 1.14.14.1; in Endoplasmic Reticulum Membrane
17. Oxygen + 15H-11,12-EETA => Water + 11,12,15-THETA; catalysed by Cytochrome P450 2C8 (CYP2C8); EC 1.14.14.1; in Endoplasmic Reticulum Membrane
18. 15(S)-HPETE + Oxygen => Water + 11H-14,15-EETA; catalysed by Cytochrome P450 2C8 (CYP2C8); EC 1.14.14.1; in Endoplasmic Reticulum Membrane
19. Oxygen + 11H-14,15-EETA => Water + 11,14,15-THETA; catalysed by Cytochrome P450 2C8 (CYP2C8); EC 1.14.14.1; in Endoplasmic Reticulum Membrane
20. Oxygen + Arachidonic acid => 8(S)-HPETE; catalysed by Arachidonate 15-lipoxygenase B (ALOX15B); in Cytoplasm
21. 8(S)-HPETE => 8-HETE; spontaneous; in Endoplasmic Reticulum
22. Arachidonic acid + Oxygen => Water + 20-Hydroxyeicosatetraenoic acid; catalysed by Cytochrome P450 4F8 (CYP4F8) in Endoplasmic Reticulum, Cytochrome P450 2U1 (CYP2U1), Cytochrome P450 4A11 (CYP4A11); EC 1.14.15.3; in Endoplasmic Reticulum Membrane
23. Arachidonic acid => 8-Isoprostane; spontaneous; in Endoplasmic Reticulum
24. 8-Isoprostane => 2,3-Dinor-8iso prostaglandin F1α; spontaneous; in Endoplasmic Reticulum
25. 8-Isoprostane => 2,3-Dinor-8iso prostaglandin F2α; spontaneous; in Endoplasmic Reticulum
26. Oxygen + Arachidonic acid => Water + 5,6-Epoxy-8,11,14-eicosatrienoic acid; catalysed by Cytochrome P450 2B6 (CYP2B6); EC 1.14.13.-; in Endoplasmic Reticulum Membrane
27. Water + 5,6-Epoxy-8,11,14-eicosatrienoic acid => 5,6-DHET; catalysed by Epoxide hydratase 2 (EPHX2); in Cytoplasm
28. Oxygen + Arachidonic acid => Water + 8,9-Epoxyeicosatrienoic acid; catalysed by Cytochrome P450 2B6 (CYP2B6); EC 1.14.13.-; in Endoplasmic Reticulum Membrane
29. Water + 8,9-Epoxyeicosatrienoic acid => 8,9-DiHETrE; catalysed by Epoxide hydratase 2 (EPHX2); in Cytoplasm
30. Oxygen + Arachidonic acid => Water + 5-HPETE; catalysed by Arachidonate 5-lipoxygenase (ALOX5); EC 1.13.11.34; in Cytoplasm
31. 5-HPETE + 2 Glutathione => 5-HETE + Water + Oxidized glutathione; catalysed by Glutathione peroxidase 1 (GPX1); EC 1.11.1.9; in Cytoplasm
32. 5-HETE => 5-KETE; spontaneous; in Endoplasmic Reticulum
33. Oxygen + 5-HPETE => Water + Leukotriene A4; catalysed by Arachidonate 5-lipoxygenase (ALOX5); EC 1.13.11.34; in Cytoplasm
34. Oxygen + Arachidonic acid => 19(S)-HETE + Water; catalysed by Cytochrome P450 2U1 (CYP2U1), Cytochrome P450 2J2 (CYP2J2), Cytochrome P450 2E1 (CYP2E1); in Endoplasmic Reticulum Membrane
35. Oxygen + Arachidonic acid => 12(R)-HPETE; catalysed by Arachidonate 12-lipoxygenase, 12R-type (ALOX12B); EC 1.13.11.-; in Endoplasmic Reticulum Membrane
36. 12(R)-HPETE => 12(R)-HETE; spontaneous; in Endoplasmic Reticulum
37. Oxygen + Arachidonic acid => Water + 11,12-Epoxyeicosatrienoic acid; catalysed by Cytochrome P450 2B6 (CYP2B6); EC 1.14.13.-; in Endoplasmic Reticulum Membrane
38. 11,12-Epoxyeicosatrienoic acid + Water => 11,12-DiHETrE; catalysed by Epoxide hydratase 2 (EPHX2); in Cytoplasm
39. Oxygen + Arachidonic acid => Water + 16(R)-HETE; catalysed by Cytochrome P450 2C8 (CYP2C8); EC 1.14.14.1; in Endoplasmic Reticulum Membrane
40. Oxygen + Arachidonic acid => Water + 14,15-Epoxy-5,8,11-eicosatrienoic acid; catalysed by Cytochrome P450 2B6 (CYP2B6); EC 1.14.13.-; in Endoplasmic Reticulum Membrane
41. 14,15-Epoxy-5,8,11-eicosatrienoic acid + Water => 14,15-DiHETrE; catalysed by Epoxide hydratase 2 (EPHX2); in Cytoplasm
42. 2 Oxygen + Arachidonic acid => Prostaglandin G2; catalysed by Prostaglandin G/H synthase 2 (PTGS2), Prostaglandin G/H synthase 1 (PTGS1); EC 1.14.99.1; in Endoplasmic Reticulum Membrane
43. Prostaglandin G2 => Water + Prostaglandin H2; catalysed by Prostaglandin G/H synthase 2 (PTGS2), Prostaglandin G/H synthase 1 (PTGS1); EC 1.14.99.1; in Endoplasmic Reticulum Membrane
44. Prostaglandin H2 => Thromboxane A2; catalysed by Thromboxane-A synthase (TBXAS1); EC 5.3.99.5; in Endoplasmic Reticulum Membrane
45. Thromboxane A2 => Thromboxane B2; spontaneous; in Endoplasmic Reticulum
46. Thromboxane B2 => 11-Dehydro-thromboxane B2; spontaneous; in Endoplasmic Reticulum
47. Prostaglandin H2 => Prostaglandin I2; catalysed by Prostacyclin synthase (PTGIS); EC 5.3.99.4; in Endoplasmic Reticulum Membrane
48. Prostaglandin I2 => 6-Keto-prostaglandin F1a; spontaneous; in Endoplasmic Reticulum
49. 6-Keto-prostaglandin F1a => 6-Ketoprostaglandin E1; spontaneous; in Endoplasmic Reticulum
50. Prostaglandin H2 => Prostaglandin E2; catalysed by Prostaglandin E synthase (PTGES); EC 5.3.99.3; in Endoplasmic Reticulum Membrane
51. Prostaglandin E2 + NADPH => Prostaglandin F2a + NADP; catalysed by Carbonyl reductase [NADPH] 1 (CBR1); in Cytoplasm
52. Prostaglandin E2 => Prostaglandin A2; spontaneous; in Endoplasmic Reticulum
53. Prostaglandin A2 => Prostaglandin-c2; spontaneous; in Endoplasmic Reticulum
54. Prostaglandin-c2 => Prostaglandin B2; spontaneous; in Endoplasmic Reticulum
55. Prostaglandin H2 => Prostaglandin D2; catalysed by Prostaglandin-H2 D-isomerase (PTGDS); EC 5.3.99.2; in Cytoplasm
56. Prostaglandin D2 => Prostaglandin J2; spontaneous; in Endoplasmic Reticulum
57. Prostaglandin J2 => δ-12-Prostaglandin J2; spontaneous; in Endoplasmic Reticulum
58. δ-12-Prostaglandin J2 => 15-Deoxy-d-12,14-PGJ2; spontaneous; in Endoplasmic Reticulum
59. Prostaglandin D2 + NADPH => 11-Epi-PGF2a + NADP; catalysed by Aldo-keto reductase family 1 member C3 (AKR1C3); in Cytoplasm
60. Prostaglandin H2 => Prostaglandin F2a; catalysed by Prostamide/prostaglandin F synthase (PRXL2B); EC 1.11.1.20; in Cytoplasm

## Regulation
Inhibition (-): Prostaglandin G/H synthase 2 (PTGS2) [Endoplasmic Reticulum]; Antrafenine inhibition of Prostaglandin G/H synthase 2; Antrafenine [Cytosol]
Inhibition (-): Prostaglandin G/H synthase 1 (PTGS1) [Endoplasmic Reticulum]; Antrafenine inhibition of Prostaglandin G/H synthase 1; Antrafenine [Cytosol]

## Linked pathways
Antrafenine inhibition of Prostaglandin G/H synthase 2; Antrafenine inhibition of Prostaglandin G/H synthase 1

## References
PMID 6342700, PMID 6849732, PMID 2512924, PMID 1907252, PMID 1734857, PMID 8181472, PMID 8473346, PMID 1380156, PMID 10492403, PMID 10860554, PMID 10833273, PMID 3654641, PMID 2821541, PMID 7628486, PMID 8052639, PMID 7937884, PMID 8626689, PMID 2904146, PMID 2907498, PMID 2563599, PMID 10220143, PMID 12496980, PMID 3658677, PMID 8185632, PMID 11281454